Reactions and enzymes of one metabolic pathway
- (2R)-sulfolactate sulfo-lyase (EC 4.4.1.24): (2R)-3-sulfolactate = pyruvate + hydrogensulfite
   note: natural substrates
   ids: KEGG R07633; MetaCyc RXN-11691; BRENDA BR48704
- L-2-hydroxycarboxylate dehydrogenase (NAD+) (EC 1.1.1.337); malate dehydrogenase (EC 1.1.1.37) [Homo sapiens MDH1, MDH2, PHGDH; Mus musculus Mdh1, Mdh2; Saccharomyces cerevisiae S288C MDH2, MDH1, MDH3; Escherichia coli K-12 mdh; Arabidopsis thaliana MDH1, MDH2, MDH3, At1g53240, At3g15020, At3g47520, PMDH1, PMDH2; Bacillus subtilis subsp. subtilis str. 168 mdh]; L-2-hydroxycarboxylate dehydrogenase [NAD(P)+] (EC 1.1.1.375): (2R)-3-sulfolactate + NAD+ = 3-sulfopyruvate + NADH + H+
   note: natural substrates
   ids: KEGG R07136; MetaCyc R230-RXN,RXN-15670_WOP; BRENDA BS419706
- aspartate transaminase (EC 2.6.1.1) [Homo sapiens GOT1L1, GOT1, GOT2; Mus musculus Got1l1, Got1, Got2; Saccharomyces cerevisiae S288C AAT2, AAT1; Escherichia coli K-12 aspC; Arabidopsis thaliana ASP1, ASP2, ASP3, ASP4, ASP5, PAT; Bacillus subtilis subsp. subtilis str. 168 aspB, yhdR]: L-cysteate + 2-oxoglutarate = 3-sulfopyruvate + L-glutamate
   note: Evidence suggests that in mammals mitochondrial aspartate aminotransferase (EC 2.6.1.1) catalyzes this reaction in the degradation of |FRAME: PHE| |CITS: [4623131] [16640556] [17442055]|.  Some bacteria that degrade |FRAME: CPD-11799| possess a cysteate aminotransferase, which is presumed to be identical to EC 2.6.1.1 |CITS: [19581363]|.; natural substrates
   ids: KEGG R02433; MetaCyc RXN-11737; BRENDA BS423733
Gene names in square brackets are Swiss-Prot proteins with that EC number.

Pathway: (R)-cysteate degradation (MetaCyc pathway; reactions matched in BKMS-react)